Thyroglobulin (TG, UniProt P01266)

Organism: Homo sapiens

Reactions it takes part in
[thyroglobulin]-3,5,3'-triiodo-L-thyronine => Thyroglobulin + Liothyronine
[thyroglobulin]-thyroxine => Thyroglobulin + Thyroxine

Function
Precursor of the iodinated thyroid hormones thyroxine (T4) and triiodothyronine (T3).